Organism: Saccharomyces cerevisiae S288C
Source: YeastPathways SGD 22.5

Reactions in order:
1. UDP-α-D-glucose + D-glucopyranose 6-phosphate => H+ + UDP + α,α-trehalose 6-phosphate (EC 2.4.1.15)
   enzyme: alpha,alpha-trehalose-phosphate synthase, encoded by TPS1 (YBR126C)
2. α,α-trehalose 6-phosphate + H2O => α,α-trehalose + phosphate (EC 3.1.3.12)
   enzyme: trehalose-6-phosphate phosphatase, encoded by TPS2 (YDR074W); cofactors: Mg2+; inhibited by fluoride, β-D-fructofuranose 6-phosphate, EDTA; Km α,α-trehalose 6-phosphate 200 µM; evidence: experimental, PMID 8444170, 8404904. Note: When D-glucopyranose 6-phosphate was used as a substrate it showed less than 1% of the activity with α,α-trehalose 6-phosphate. β-D-fructofuranose 6-phosphate caused 20-30% inhibition of activity [PMID 8404904]. The enzyme was Mg2+-dependent [PMID 2546763].

Genes (2): TPS1, TPS2

Pathway name: trehalose biosynthesis I

Identifier: TRESYN-PWY
Synonyms: trehalose biosynthesis
Pathway class: Trehalose Biosynthesis
Linked pathways: α,α-trehalose -> trehalose degradation
Evidence: experimental
References: PMID 11152943

Summary:
In Saccharomyces cerevisiae, trehalose is a major reserve carbohydrate that has been shown to stabilize proteins during heat shock and to suppress the aggregation of denatured proteins [PMID 9660948]. Trehalose has also been shown to be important for surviving osmotic, ethanol, and oxidative stresses [PMID 11483159]. Trehalose biosynthesis also influences glycolysis because trehalose-6-phosphate inhibits hexokinases, which restricts the influx of sugars into glycolysis during a switch to fermentative metabolism [PMID 8809751]. Trehalose biosynthesis is a two step process in which glucose 6-phosphate plus UDP-glucose is converted to alpha,alpha-trehalose 6-phosphate by trehalose-6-phosphate synthase (TPS), and then alpha,alpha-trehalose 6-phosphate and water are converted to trehalose and phosphate by trehalose-6-phosphate phosphatase (TPP) [PMID 11152943]. In S. cerevisiae, both of these steps occur in a single alpha,alpha-trehalose-phosphate synthase complex which is composed of four protein subunits, Tps1p [PMID 1425702], Tps2p [PMID 8444170], Tsl1p [PMID 8404905], and Tps3p [PMID 9837904]. Tps1p contains the TPS catalytic activity, Tps2p contains the TPP activity, and Tps3p and Tsl1p are regulatory proteins with partially overlapping functions [PMID 9837904]. Deletion of TPS1 results in loss of both TPS activity and trehalose biosynthesis while deletion of TPS2 results in loss of TPP activity. Deletion of either TSL1 or TPS3 result in mild effects, but deletion of both TSL1 and TSL3 results in significant reductions in TPS and TPP activities as well as reduced trehalose biosynthesis [PMID 9837904].
